MNXR206256: reaction in the MetaNetX namespace

Reaction: 1-Dihomo-Linolenoylglycerophosphocholine (20:3, Delta 8, 11, 14), Lysopc A C20:3 + R total 2 position = Phosphatidylcholine + H2O
Not balanced or not checked.
Compounds:
- 1-Dihomo-Linolenoylglycerophosphocholine (20:3, Delta 8, 11, 14), Lysopc A C20:3 (MNXM1560708; vmhM:pcholn203_hs), C28H53NO7P, charge 1, SMILES CCCCCC=CCC=CCC=CCCCCCCC(=O)OCC(O)COP(=O)(O)OCC[N+](C)(C)C
- R total 2 position (MNXM1563867; vmhM:Rtotal2), CO2*, charge -1, SMILES [*]C(=O)[O-]
- Phosphatidylcholine (MNXM1564056; vmhM:pchol_hs), C10H18NO8P*2, charge 0, SMILES [*]C(=O)OCC(COP(=O)([O-])OCC[N+](C)(C)C)OC([*])=O
- H2O (WATER; mnx:WATER), H2O, charge 0, SMILES [H]O[H]

The same reaction in each source database:
- VMH PCHOLN203_HSPLA2: Water + Phosphatidylcholine => h + R total 2 position + 1-Dihomo-Linolenoylglycerophosphocholine (20:3, Delta 8, 11, 14), Lysopc A C20:3
